Organism: Homo sapiens

Regulation collected from pathway and interaction resources:
ILK (Scaffold protein ILK) activates [this gene product] [IntAct, SIGNOR; PMID 21643011]
AR (Androgen receptor) regulates transcription of [this gene product] [HTRIdb; PMID 20610535]
hsa-miR-103a-3p targets the mRNA of [this gene product] [miRTarBase; PMID 35592920]
hsa-miR-205-5p targets the mRNA of [this gene product] [miRTarBase; PMID 35592920]
hsa-miR-22-3p targets the mRNA of [this gene product] [miRTarBase; PMID 35592920]
Binding partners, no direction known: YWHAG [SPIKE; PMID 20936779]; YWHAZ [SPIKE; PMID 20936779]

Intercellular roles and location: intracellular

Target: SYNPO2
Identifier: Q9UMS6
Protein name: Synaptopodin-2